Beraprost sodium (JP19/USAN)
KEGG drug D01551
Also called: Procylin (TN)

Properties:
* Formula: C24H29O5. Na
* Exact mass: 420.1913
* Mol weight: 420.47

Efficacy:
* Antihypertensive, Platelet aggregation inhibitor, Prostaglandin I2 receptor agonist

Targets:
* PTGIR

Pathways of the targets:
* Neuroactive ligand-receptor interaction (hsa04080)
* Vascular smooth muscle contraction (hsa04270)
* Platelet activation (hsa04611)

Class:
* Blood modifier agent
* DG01950  Antithrombotic agent
* DG01712  Antiplatelet agent
* Hormonal agent
* DG01961  Prostaglandin derivative
* DG01810  Prostacycline derivative

Classification:
* Anatomical Therapeutic Chemical (ATC) classification > B BLOOD AND BLOOD FORMING ORGANS > B01 ANTITHROMBOTIC AGENTS > B01A ANTITHROMBOTIC AGENTS > B01AC Platelet aggregation inhibitors excl. heparin > B01AC19 Beraprost
* Therapeutic category of drugs in Japan > 2  Agents affecting individual organs > 21  Cardiovascular agents > 219  Miscellaneous > 2190  Miscellaneous
* Therapeutic category of drugs in Japan > 3  Agents affecting metabolism > 33  Blood and body fluid agents > 339  Miscellaneous > 3399  Others
* Drug groups > Blood modifier agent > DG01950  Antithrombotic agent > DG01712  Antiplatelet agent > DG00160  Beraprost
* Drug groups > Hormonal agent > DG01961  Prostaglandin derivative > DG01810  Prostacycline derivative > DG00160  Beraprost
* Target-based classification of drugs > G Protein-coupled receptors > Rhodopsin family > Prostacyclin > PTGIR
* Drugs listed in the Japanese Pharmacopoeia > Chemicals

Comment:
* Prostacycline derivative
* Therapeutic category: 2190 3399
* ATC code: B01AC19
* Chemical structure group: DG00160
* Product (DG00160): D01551<JP>

Cross-references:
* CAS: 88475-69-8
* PubChem: 7848614
* ChEBI: 31270
* LigandBox: D01551
* J-GLOBAL: J227.827H J470.227A
